Curated chemical-gene interactions, Comparative Toxicogenomics Database
Organism: Hypophthalmichthys nobilis

The compound results in increased expression of mRNA:
- RPL27, RPL29, RPS27A, RPS6 (PMID 26961614)

The compound results in decreased expression of mRNA:
- RPL12, RPS12, RPS24 (PMID 26961614)

Compound: cyanoginosin LR (MeSH C057862)
